Reaction: O-(S-3R-hydroxyoctadecanoylpantetheine-4'-phosphoryl)-L-serine residue (MNXM12849) + NADP(+) (MNXM5) = H(+) (MNXM1) + O-(S-3-oxooctadecanoylpantetheine-4'-phosphoryl)-L-serine residue (MNXM725967) + NADPH (MNXM738702)
Mass and charge balanced.
Compounds:
- O-(S-3R-hydroxyoctadecanoylpantetheine-4'-phosphoryl)-L-serine residue (MNXM12849; chebi:78488), C32H59N3O10PS*2, charge -1, SMILES [*]N[C@@H](COP(=O)([O-])OCC(C)(C)[C@@H](O)C(=O)NCCC(=O)NCCSC(=O)C[C@H](O)CCCCCCCCCCCCCCC)C([*])=O
- NADP(+) (MNXM5; chebi:58349), C21H25N7O17P3, charge -3, SMILES NC(=O)C1=CC=C[N+]([C@@H]2O[C@H](COP(=O)([O-])OP(=O)([O-])OC[C@H]3O[C@@H](N4C=NC5=C4N=CN=C5N)[C@H](OP(=O)([O-])[O-])[C@@H]3O)[C@@H](O)[C@H]2O)=C1
- H(+) (MNXM1; mnx:PROTON), H, charge 1, SMILES [H+]
- O-(S-3-oxooctadecanoylpantetheine-4'-phosphoryl)-L-serine residue (MNXM725967; chebi:78487), C32H57N3O10PS*2, charge -1, SMILES [*]N[C@@H](COP(=O)([O-])OCC(C)(C)[C@@H](O)C(=O)NCCC(=O)NCCSC(=O)CC(=O)CCCCCCCCCCCCCCC)C([*])=O
- NADPH (MNXM738702; chebi:57783), C21H26N7O17P3, charge -4, SMILES NC(=O)C1=CN([C@@H]2O[C@H](COP(=O)([O-])OP(=O)([O-])OC[C@H]3O[C@@H](N4C=NC5=C4N=CN=C5N)[C@H](OP(=O)([O-])[O-])[C@@H]3O)[C@@H](O)[C@H]2O)C=CC1

The same reaction in each source database:
- MetaCyc: a (3R)-3-hydroxyoctadecanoyl-[acp domain within a fatty acid synthase] + NADP+ <= a 3-oxooctadecanoyl-[acp domain within a fatty acid synthase] + NADPH + H+
- MetaCyc: a (3R)-3-hydroxyoctadecanoyl-[acp] + NADP+ <= a 3-oxooctadecanoyl-[acp] + NADPH + H+

Names: 3-oxo-stearoyl-[acyl-carrier protein] reductase; 3-oxoacyl-[acyl-carrier-protein] reductase; fatty-acyl-CoA synthase system
EC numbers: 1.1.1.100 (3-oxoacyl-[acyl-carrier-protein] reductase); 2.3.1.86 (fatty-acyl-CoA synthase system)
Source identifiers: MetaCyc RXN-20769, MetaCyc RXN-9633
MetaNetX MNXR122911
